# E2 (made or released through HSD17B1)
Organism: Homo sapiens

Receptors in cell-cell communication lists:
1. ESR1 (Estrogen receptor): listed by CellChatDB v2; Estradiol signalling; non-protein signaling
2. ESR2 (Estrogen receptor beta): listed by CellChatDB v2; Estradiol signalling; non-protein signaling
3. GPER1 (G protein-coupled estrogen receptor 1): listed by CellChatDB v2; Estradiol signalling; non-protein signaling
4. NR1I2 (Nuclear receptor subfamily 1 group I member 2): listed by CellChatDB v2; Estradiol signalling; non-protein signaling